CAZyme families acting on beta-glucuronan
=========================================

Family to substrate map curated by dbCAN from CAZy.

GH1: beta-glucuronidase (EC 3.2.1.31); acts on beta-glucuronoside
GH2: beta-glucuronidase (EC 3.2.1.31); acts on beta-glucuronoside
GH3: b-glucuronidase (EC 3.2.1.31)
GH94: b-1,3-glucosyl-glucuronic acid phosphorylase (EC 2.4.1.392)